Fosl2 mouse PMID:30181393
Organism: Mus musculus
Type: Gene Ontology causal activity model
Gene products: Fosl2

Activities:
1. activity of Fosl2 [mutant phenotype: PMID 30181393]
   is causally upstream of or within innate immune response [mutant phenotype: PMID 30181393]
2. activity of Fosl2 [mutant phenotype: PMID 30181393]
   is causally upstream of or within response to lipopolysaccharide [mutant phenotype: PMID 30181393]
3. activity of Fosl2 [mutant phenotype: PMID 30181393]
   is causally upstream of or within granulocyte macrophage colony-stimulating factor production [mutant phenotype: PMID 30181393]
4. activity of Fosl2 [mutant phenotype: PMID 30181393]
   is causally upstream of or within cytokine production [mutant phenotype: PMID 30181393]
5. activity of Fosl2 [mutant phenotype: PMID 30181393]
   is causally upstream of or within gene expression [mutant phenotype: PMID 30181393]
6. activity of Fosl2 [mutant phenotype: PMID 30181393]
   is causally upstream of or within macrophage differentiation [mutant phenotype: PMID 30181393]
7. activity of Fosl2 [mutant phenotype: PMID 30181393]
   is causally upstream of or within neutrophil differentiation [mutant phenotype: PMID 30181393]
8. activity of Fosl2 [mutant phenotype: PMID 30181393]
   is causally upstream of or within osteoblast differentiation [mutant phenotype: PMID 30181393]
9. activity of Fosl2 [mutant phenotype: PMID 30181393]
   is causally upstream of or within lung development [mutant phenotype: PMID 30181393]